Canonical pathway (Modified from IPA) for Corticotropin Releasing Hormone Signaling [−log(P-value) = 3.74; Z-score = 1.29]
Influence of prenatal transportation stress-induced differential DNA methylation on the physiological control of behavior and stress response in suckling Brahman bull calves. Brittni P Littlejohn, et al. J Anim Sci. 2020 Jan;98(1):skz368. PMC6986441, F2

(A) Canonical pathway (Modified from IPA) for Corticotropin Releasing Hormone Signaling [−log(P-value) = 3.74; Z-score = 1.29]. (B) Function group network (Modified from IPA) for Concentration of Corticosterone (P < 0.0001; Z-score = 2.51).

Candidate Homo sapiens genes, from OCR of the figure and alias matching: SHH, CRH, UCN, GAL, ADCYAP1, ADM, CARTPT, TH, KCNK9, ELK1, ATF2, JUN, LCAT, SCARB1, KRT1, MT-CO2, CRHR1, NPY2R, PRLHR, PRKCE, POMC
